L-methionine biosynthesis via salvage pathway in Aquarana catesbeiana (American bullfrog) (Rana catesbeiana)

Class: Amino-acid biosynthesis

Sub-pathway: L-methionine from S-methyl-5-thio-alpha-D-ribose 1-phosphate
Step 2 of 6: Methylthioribulose-1-phosphate dehydratase, gene apip, UniProt C1C4M8, EC 4.2.1.109
  5-(methylsulfanyl)-D-ribulose 1-phosphate = 5-methylsulfanyl-2,3-dioxopentyl phosphate + H2O [RHEA:15549]
  Cofactors: Zn(2+)
  Location: Cytoplasm
  Evidence for the pathway: by sequence model
